Organism: Balaenoptera musculus (Blue whale)

Member: Cytochrome c oxidase subunit 1, gene MT-CO1, UniProt P41293, EC 7.1.1.9
  4 Fe(II)-[cytochrome c] + O2 + 8 H(+)(in) => 4 Fe(III)-[cytochrome c] + 2 H2O + 4 H(+)(out) [RHEA:11436]
  Cofactors: heme, Cu cation
  Location: Mitochondrion inner membrane; Multi-pass membrane protein
  Function: Component of the cytochrome c oxidase, the last enzyme in the mitochondrial electron transport chain which drives oxidative phosphorylation. The respiratory chain contains 3 multisubunit complexes succinate dehydrogenase (complex II, CII), ubiquinol-cytochrome c oxidoreductase (cytochrome b-c1 complex, complex III, CIII) and cytochrome c oxidase (complex IV, CIV), that cooperate to transfer electrons derived from NADH and succinate to molecular oxygen, creating an electrochemical gradient over the inner membrane that drives transmembrane transport and the ATP synthase. Cytochrome c oxidase is the component of the respiratory chain that catalyzes the reduction of oxygen to water. Electrons originating from reduced cytochrome c in the intermembrane space (IMS) are transferred via the dinuclear copper A center (CU(A)) of subunit 2 and heme A of subunit 1 to the active site in subunit 1, a binuclear center (BNC) formed by heme A3 and copper B (CU(B)). The BNC reduces molecular oxygen to 2 water molecules using 4 electrons from cytochrome c in the IMS and 4 protons from the mitochondrial matrix.
  Evidence for the pathway: by similarity

Pathway: oxidative phosphorylation (energy metabolism) in Balaenoptera musculus (Blue whale).
